Carbon Dioxide
Canis lupus familiaris, Comparative Toxicogenomics Database, MeSH D002245

Effects on cell and tissue processes:
- Carbon Dioxide results in increased vasodilation, in Heart (PMID 2416290)
